CNTRL (centrosomal protein 110kDa)
Signalling relations curated in SPIKE. Organism: Homo sapiens.

Interacts with: MAP3K4 (Y2H) [PMID 20936779]; MAPK6 (Y2H) [PMID 20936779]